Category: LIM class homeoboxes
Organism: Homo sapiens
Source: HGNC, mainclass

Members (12):
ISL1, ISL2, LHX1, LHX2, LHX3, LHX4, LHX5, LHX6, LHX8, LHX9, LMX1A, LMX1B